Pathway figure: Life cycle of hepatitis B virus (HBV)
Paper: Hepatitis B virus molecular biology and pathogenesis. R. Jason Lamontagne, et al. Hepatoma Res. 2016;2:163-186. PMC5198785, F2

Caption: Life cycle of hepatitis B virus (HBV). Mature HBV virions enter hepatocytes through the sodium taurocholate cotransporting polypeptide receptor on the cell membrane. After release from the viral envelope, the nucleocapsid is then transported to the nucleus where the genome is repaired to form covalently-closed circular DNA (cccDNA). Using cccDNA as the template, viral RNAs are transcribed and exported into the cytoplasm where they are translated to form the viral proteins. Additionally, pregenomic RNA (pgRNA) is packaged by core protein, along with the polymerase protein, and the viral genome is replicated through reverse transcription of the pgRNA to form the - strand, followed by partial synthesis of the + strand. Mature nucleocapsids can then either be recycled back to the nucleus to maintain a pool of cccDNA, or enveloped and secreted through the ESCRT pathway. See text for a more detailed description of viral life cycle.
